# nickel transport system ATP-binding protein
KEGG ortholog K25107
Symbol: nikV
EC: 7.2.2.11

## Functional classification
- KEGG Orthology (KO) > Brite Hierarchies > Protein families: signaling and cellular processes > Transporters
- Enzymes > 7. Translocases > 7.2  Catalysing the translocation of inorganic cations > 7.2.2  Linked to the hydrolysis of a nucleoside triphosphate > 7.2.2.11  ABC-type Ni2+ transporter
- Transporters > ABC transporters, prokaryotic type > Peptide and nickel transporters > Nickel transporter

## Cross-references
- COG: COG4608
- GO: 0015413
- TC: 3.A.1.5.28

## References
- Howlett RM et al. Hydrogenase activity in the foodborne pathogen Campylobacter jejuni depends upon a novel ABC-type nickel transporter (NikZYXWV) and is SlyD-independent. Microbiology (Reading) 158:1645-1655 (2012) doi:10.1099/mic.0.054130-0
